(2R,3S)-2-dodecyl-3-hydroxyhexadecanoate (cpd34931) in ModelSEED biochemistry

formula C28H55O3, charge -1, mass 439.741; SMILES CCCCCCCCCCCCC[C@H](O)[C@@H](CCCCCCCCCCCC)C(=O)[O-]; InChIKey WDJJEPPWCMLXTO-SXOMAYOGSA-M

MetaCyc CPD-19850

Consumed in:
- ATP + (2R,3S)-2-dodecyl-3-hydroxyhexadecanoate <=> PPi + AMP + 3-dodecyl-4-tridecyloxetan-2-one (rxn41283, EC 6.1.3.1)
- NADP + (2R,3S)-2-dodecyl-3-hydroxyhexadecanoate <=> NADPH + H+ + (2R)-2-dodecyl-3-oxohexadecanoate (rxn45798)